Possible Homo sapiens genes, matched automatically to the figure's text: ATM, CDKN2A, CHEK2, EP300, NF1, PTEN, RB1, TGFBR2, TP53

Caption: A - Ingenuity pathway analysis of genes involved in human epithelial ovarian cancer (EOCs) and other associated diseases that have overlapping pathways. B - Some of the common overlapping genes/molecules that are expressed by hWJSCs that are related to cell death mechanisms.
Paper: Primary ovarian cancer cell inhibition by human Wharton's Jelly stem cells (hWJSCs): Mapping probable mechanisms and targets using systems oncology. Gauthaman Kalamegam, et al. Bioinformation. 2015;11(12):529-534. PMC4702030, Figure 4
Pathway figure: A - Ingenuity pathway analysis of genes involved in human epithelial ovarian cancer (EOCs) and other associated diseases that have overlapping pathways
